Left side:
- S-methyl-(E)-thiourocanate [S-methyl-trans-thiourocanate(1−)]: CHEBI:229683; formula C7H7N2O2S, charge -1; SMILES CSc1nc(/C=C/C(=O)[O-])c[nH]1
- H2O [water]: CHEBI:15377; formula H2O, charge 0; SMILES O
Right side:
- S-methyl-thiohydantoin-5-propanoate: CHEBI:229685; formula C7H9N2O3S, charge -1; SMILES CSc1nc(CCC(=O)[O-])c(O)[nH]1
Reaction SMILES (left to right): CSC1=NC(/C=C/C(=O)[O-])=CN1.[H]O[H]>>CSC1=NC(CCC(=O)[O-])=C(O)N1
Status: approved, chemically balanced.

Enzymes curated in Swiss-Prot (1 proteins, 1 organisms):
- Variovorax sp. (strain JCM 16519 / RA8): RA8CHR_00944, S-methyl thiourocanate hydratase (A0A6P2DXK2; physiological direction left-to-right; experimental; PMID:38389448)

Literature: PMID:38389448

These participants make up RHEA:79039: S-methyl-(E)-thiourocanate + H2O = S-methyl-thiohydantoin-5-propanoate
